MAP3K5
Type: protein
Organism: Homo sapiens
Identifier: Q99683
Protein name: Mitogen-activated protein kinase kinase kinase 5

Targets:
1. MAP3K5 stabilizes MAP3K6 by binding. PMID 17210579
2. MAP3K5 up-regulates CDKN1A by phosphorylation at Ser98. PMID 17325029
3. MAP3K5 up-regulates the activity of COX7A2L by phosphorylation. PMID 28039481
4. MAP3K5 up-regulates DAXX by phosphorylation at Ser176, Ser184. PMID 19789335
5. MAP3K5 stabilizes DAXX by phosphorylation at Ser176, Ser184. PMID 19789335
6. MAP3K5 up-regulates the activity of ERN1 by phosphorylation. PMID 25249581
7. MAP3K5 up-regulates the activity of MAP2K3 by phosphorylation at Ser218. PMID 19920149, PMID 8974401
8. MAP3K5 up-regulates the activity of MAP2K4 by phosphorylation at Thr261. PMID 8974401
9. MAP3K5 up-regulates the activity of MAP2K6 by phosphorylation. PMID 8974401
10. MAP3K5 up-regulates MAP2K7 by phosphorylation. PMID 11959862, PMID 19920149
11. MAP3K5 up-regulates the activity of MAP2K7 by phosphorylation. PMID 17110930
12. MAP3K5 up-regulates the activity of MAP3K5 by phosphorylation at Thr813, Thr842, Thr838. PMID 17937911
13. MAP3K5 up-regulates ZNF622 by phosphorylation at Thr318, Ser314. PMID 21771788